Caption: Three NAD+ de novo biosynthesis pathways. The enzymes used in this work are in parenthesis and color‐coded as either red (from secondary metabolic processes like natural product biosynthesis and aromatic compound degradation) or blue (from NAD+ biosynthesis). ADIC: 2‐amino‐2‐deoxyisochorismate; DHHA: 2,3‐dihydro‐3‐hydroxyanthranilic acid; ACMS: 2‐amino‐3‐carboxymuconate semialdehyde; 3‐HAA: 3‐hydroxyanthranilic acid; PRPP: 5‐phosphoribosyl diphosphate; NAMN: nicotinic acid mononucleotide; NAAD: nicotinic acid adenine dinucleotide.
Paper: Construction of an Alternative NAD+ De Novo Biosynthesis Pathway. Yong Ding, et al. Adv Sci (Weinh). 2021 May;8(9):2004632. PMC8097395, F1
Pathway figure: Construction of an Alternative NAD+ De Novo Biosynthesis Pathway
